Organism: Desulfitobacterium hafniense (strain Y51)

Sub-pathway: acetate and pyruvate from L-glutamate
Step 1 of 4: Glutamate mutase epsilon subunit, gene glmE (DSY3234), UniProt Q24SG9, EC 5.4.99.1
  (2S,3S)-3-methyl-L-aspartate = L-glutamate [RHEA:12857]
  Cofactors: adenosylcob(III)alamin
  Function: Catalyzes the carbon skeleton rearrangement of L-glutamate to L-threo-3-methylaspartate ((2S,3S)-3-methylaspartate).
  Evidence for the pathway: by sequence model
Step 1 of 4: Glutamate mutase sigma subunit, gene glmS (DSY3236), UniProt Q24SG7, EC 5.4.99.1
  (2S,3S)-3-methyl-L-aspartate = L-glutamate [RHEA:12857]
  Cofactors: adenosylcob(III)alamin
  Evidence for the pathway: by sequence model

Pathway: L-glutamate degradation via mesaconate pathway (amino-acid degradation) in Desulfitobacterium hafniense (strain Y51).
